Protein lipoylation via endogenous pathway in Rickettsia typhi (strain ATCC VR-144 / Wilmington)

Class: Protein modification

Sub-pathway: protein N(6)-(lipoyl)lysine from octanoyl-[acyl-carrier-protein]
Step 1 of 2: Octanoyltransferase, gene lipB (RT0867), UniProt Q68VN7, EC 2.3.1.181
  octanoyl-[ACP] + L-lysyl-[protein] = N(6)-octanoyl-L-lysyl-[protein] + holo-[ACP] + H(+) [RHEA:17665]
  Location: Cytoplasm
  Evidence for the pathway: by sequence model
Step 2 of 2: Lipoyl synthase, gene lipA (RT0727), UniProt Q68W08, EC 2.8.1.8
  [[Fe-S] cluster scaffold protein carrying a second [4Fe-4S](2+) cluster] + N(6)-octanoyl-L-lysyl-[protein] + 2 oxidized [2Fe-2S]-[ferredoxin] + 2 S-adenosyl-L-methionine + 4 H(+) = [[Fe-S] cluster scaffold protein] + N(6)-[(R)-dihydrolipoyl]-L-lysyl-[protein] + 4 Fe(3+) + 2 hydrogen sulfide + 2 5'-deoxyadenosine + 2 L-methionine + 2 reduced [2Fe-2S]-[ferredoxin] [RHEA:16585]
  Cofactors: [4Fe-4S] cluster
  Location: Cytoplasm
  Function: Catalyzes the radical-mediated insertion of two sulfur atoms into the C-6 and C-8 positions of the octanoyl moiety bound to the lipoyl domains of lipoate-dependent enzymes, thereby converting the octanoylated domains into lipoylated derivatives.
  Evidence for the pathway: by sequence model
